Iron-Dextran Complex
Rattus norvegicus, Comparative Toxicogenomics Database, MeSH D007505

Iron-Dextran Complex results in increased expression of protein:
- Bax, Casp1, Got1, Gpt, Il6, Mpo, Nfe2l2, Nlrp3, Pycard (PMID 38432408)
- Cat, Cybb, Nos2 (PMID 28700905)
- Il1b, Ptgs2, Tnf (PMID 36207002)
- Cyba (PMID 15086920)
- Hmox1 (PMID 23525258)
- Sod1 (PMID 29990562)

Iron-Dextran Complex results in decreased expression of protein:
- Bcl2, Sirt1 (PMID 38432408)
- Pparg (PMID 36207002)
- Sod2 (PMID 28700905)

Iron-Dextran Complex results in increased phosphorylation of protein:
- Mapk1, Mapk3 (PMID 28700905)
- Fos (PMID 36207002)

Iron-Dextran Complex results in increased expression of mRNA:
- Il6, Tnfsf11 (PMID 29122540)
- Hmox1 (PMID 23525258)

Iron-Dextran Complex results in decreased expression of mRNA:
- Bglap, Tnfrsf11b (PMID 29122540)

Iron-Dextran Complex results in increased activity of protein:
- Casp3 (PMID 38432408)
- Cat (PMID 24120471)

Iron-Dextran Complex results in increased secretion of protein:
- Tgfb1 (PMID 23525258)

Interactions in context:
- Ergothioneine inhibits the reaction [[Iron-Dextran Complex results in increased abundance of Iron] which results in decreased phosphorylation of AKT1 protein] (PMID 33580994)
- [Iron-Dextran Complex results in increased abundance of Iron] which results in decreased phosphorylation of AKT1 protein (PMID 32828744, 33580994)
- taxifolin inhibits the reaction [[Iron-Dextran Complex results in increased abundance of Iron] which results in decreased phosphorylation of AKT1 protein] (PMID 32828744)
- chrysin inhibits the reaction [Iron-Dextran Complex results in increased expression of BAX protein] (PMID 38432408)
- chrysin inhibits the reaction [Iron-Dextran Complex results in decreased expression of BCL2 protein] (PMID 38432408)
- chrysin inhibits the reaction [Iron-Dextran Complex results in increased expression of CASP1 protein] (PMID 38432408)
- chrysin inhibits the reaction [Iron-Dextran Complex results in increased activity of CASP3 protein] (PMID 38432408)
- Ergothioneine inhibits the reaction [[Iron-Dextran Complex results in increased abundance of Iron] which results in increased activity of CASP3 protein] (PMID 33580994)
- [Iron-Dextran Complex results in increased abundance of Iron] which results in increased activity of CASP3 protein (PMID 32828744, 33580994)
- taxifolin inhibits the reaction [[Iron-Dextran Complex results in increased abundance of Iron] which results in increased activity of CASP3 protein] (PMID 32828744)
- Ergothioneine inhibits the reaction [[Iron-Dextran Complex results in increased abundance of Iron] which results in decreased activity of CAT protein] (PMID 33580994)
- [Iron-Dextran Complex results in increased abundance of Iron] which results in decreased activity of CAT protein (PMID 33580994)
- bergenin inhibits the reaction [Iron-Dextran Complex results in increased phosphorylation of FOS protein] (PMID 36207002)
- Ergothioneine inhibits the reaction [[Iron-Dextran Complex results in increased abundance of Iron] which results in increased phosphorylation of FOS protein] (PMID 33580994)
- [Iron-Dextran Complex results in increased abundance of Iron] which results in increased phosphorylation of FOS protein (PMID 32828744, 33580994)
- taxifolin inhibits the reaction [[Iron-Dextran Complex results in increased abundance of Iron] which results in increased phosphorylation of FOS protein] (PMID 32828744)
- chrysin inhibits the reaction [Iron-Dextran Complex results in increased expression of GOT1 protein] (PMID 38432408)
- chrysin inhibits the reaction [Iron-Dextran Complex results in increased expression of GPT protein] (PMID 38432408)
- Ergothioneine inhibits the reaction [[Iron-Dextran Complex results in increased abundance of Iron] which results in increased activity of GPT protein] (PMID 33580994)
- [Iron-Dextran Complex results in increased abundance of Iron] which results in increased activity of GPT protein (PMID 32828744, 33580994)
- taxifolin inhibits the reaction [[Iron-Dextran Complex results in increased abundance of Iron] which results in increased activity of GPT protein] (PMID 32828744)
- bergenin inhibits the reaction [Iron-Dextran Complex results in increased expression of IL1B protein] (PMID 36207002)
- chrysin inhibits the reaction [Iron-Dextran Complex results in increased expression of IL1B protein] (PMID 38432408)
- [Iron-Dextran Complex results in increased abundance of Iron] which results in increased expression of IL1B protein (PMID 32828744)
- taxifolin inhibits the reaction [[Iron-Dextran Complex results in increased abundance of Iron] which results in increased expression of IL1B protein] (PMID 32828744)
- chrysin inhibits the reaction [Iron-Dextran Complex results in increased expression of IL6 protein] (PMID 38432408)
- Ergothioneine inhibits the reaction [[Iron-Dextran Complex results in increased abundance of Iron] which results in increased expression of IL6 protein] (PMID 33580994)
- [Iron-Dextran Complex results in increased abundance of Iron] which results in increased expression of IL6 protein (PMID 32828744, 33580994)
- taxifolin inhibits the reaction [[Iron-Dextran Complex results in increased abundance of Iron] which results in increased expression of IL6 protein] (PMID 32828744)
- chrysin inhibits the reaction [Iron-Dextran Complex results in increased expression of MPO protein] (PMID 38432408)
- chrysin inhibits the reaction [Iron-Dextran Complex results in increased expression of NLRP3 protein] (PMID 38432408)
- Iron-Dextran Complex results in increased expression of and results in increased phosphorylation of NOS3 protein (PMID 29990562)
- [taxifolin co-treated with [Iron-Dextran Complex results in increased abundance of Iron]] results in increased expression of PCNA protein (PMID 32828744)
- Ergothioneine inhibits the reaction [[Iron-Dextran Complex results in increased abundance of Iron] which results in decreased expression of PIK3CA protein] (PMID 33580994)
- [Iron-Dextran Complex results in increased abundance of Iron] which results in decreased expression of PIK3CA protein (PMID 33580994)
- [Iron-Dextran Complex results in increased abundance of Iron] which results in decreased phosphorylation of PIK3CA protein (PMID 32828744)
- taxifolin inhibits the reaction [[Iron-Dextran Complex results in increased abundance of Iron] which results in decreased phosphorylation of PIK3CA protein] (PMID 32828744)
- bergenin inhibits the reaction [Iron-Dextran Complex results in decreased expression of PPARG protein] (PMID 36207002)
- chrysin inhibits the reaction [Iron-Dextran Complex results in decreased expression of PPARG protein] (PMID 38432408)
- bergenin inhibits the reaction [Iron-Dextran Complex results in increased expression of PTGS2 protein] (PMID 36207002)
- chrysin inhibits the reaction [Iron-Dextran Complex results in increased expression of PYCARD protein] (PMID 38432408)
- bergenin inhibits the reaction [Iron-Dextran Complex affects the localization of and results in increased expression of RELA protein] (PMID 36207002)
- chrysin inhibits the reaction [Iron-Dextran Complex results in increased localization of and results in increased acetylation of RELA protein] (PMID 38432408)
- Ergothioneine inhibits the reaction [[Iron-Dextran Complex results in increased abundance of Iron] which affects the localization of RELA protein] (PMID 33580994)
- Iron-Dextran Complex affects the localization of and results in increased expression of RELA protein (PMID 36207002)
- [Iron-Dextran Complex results in increased abundance of Iron] which affects the localization of RELA protein (PMID 33580994)
- Iron-Dextran Complex results in increased localization of and results in increased acetylation of RELA protein (PMID 38432408)
- chrysin inhibits the reaction [Iron-Dextran Complex results in decreased expression of SIRT1 protein] (PMID 38432408)
- bergenin inhibits the reaction [Iron-Dextran Complex results in increased expression of TNF protein] (PMID 36207002)
- chrysin inhibits the reaction [Iron-Dextran Complex results in increased expression of TNF protein] (PMID 38432408)
- Ergothioneine inhibits the reaction [[Iron-Dextran Complex results in increased abundance of Iron] which results in increased expression of TNF protein] (PMID 33580994)
- [Iron-Dextran Complex results in increased abundance of Iron] which results in increased expression of TNF protein (PMID 32828744, 33580994)
- taxifolin inhibits the reaction [[Iron-Dextran Complex results in increased abundance of Iron] which results in increased expression of TNF protein] (PMID 32828744)

Effects on cell and tissue processes:
- Iron-Dextran Complex results in decreased bone growth, in Tibia (PMID 29122540)
- Iron-Dextran Complex results in decreased bone mineralization, in Femur (PMID 29122540)
- Iron-Dextran Complex affects bone trabecula morphogenesis, in Femur (PMID 29122540)
- Iron-Dextran Complex affects bone trabecula morphogenesis, in Spine (PMID 29122540)
- Ergothioneine inhibits the reaction [[[Iron-Dextran Complex results in increased abundance of Iron] which affects glutathione metabolic process] which results in decreased abundance of Glutathione], in Liver (PMID 33580994)
- Iron-Dextran Complex affects glutathione metabolic process, in Spleen (PMID 23525258)
- [Iron-Dextran Complex affects glutathione metabolic process] which results in decreased abundance of Glutathione, in Spleen (PMID 23525258)
- [Iron-Dextran Complex results in increased abundance of Iron] which affects glutathione metabolic process, in Liver (PMID 33580994)
- [[Iron-Dextran Complex results in increased abundance of Iron] which affects glutathione metabolic process] which results in decreased abundance of Glutathione, in Liver (PMID 33580994)
- Ergothioneine inhibits the reaction [[Iron-Dextran Complex results in increased abundance of Iron] which results in decreased glutathione peroxidase activity], in Liver (PMID 33580994)
- [Iron-Dextran Complex results in increased abundance of Iron] which results in decreased glutathione peroxidase activity, in Liver (PMID 33580994)
- Iron-Dextran Complex results in increased heme catabolic process, in Liver (PMID 23525258)
- [Iron-Dextran Complex results in increased heme catabolic process] which results in increased abundance of Carbon Monoxide, in Liver (PMID 23525258)
- chrysin inhibits the reaction [Iron-Dextran Complex results in increased iron import into cell], in Liver (PMID 38432408)
- Iron-Dextran Complex results in increased iron import into cell, in Liver (PMID 38432408)
- bergenin inhibits the reaction [[Iron-Dextran Complex affects iron ion homeostasis] which results in increased abundance of Iron], in Liver (PMID 36207002)
- [Iron-Dextran Complex affects iron ion homeostasis] which results in increased abundance of Iron, in Liver (PMID 36207002)
- Ergothioneine inhibits the reaction [[Iron-Dextran Complex results in increased abundance of Iron] which results in increased L-aspartate:2-oxoglutarate aminotransferase activity], in Serum (PMID 33580994)
- [Iron-Dextran Complex results in increased abundance of Iron] which results in increased L-aspartate:2-oxoglutarate aminotransferase activity, in Serum (PMID 32828744, 33580994)
- taxifolin inhibits the reaction [[Iron-Dextran Complex results in increased abundance of Iron] which results in increased L-aspartate:2-oxoglutarate aminotransferase activity], in Serum (PMID 32828744)
- Ergothioneine inhibits the reaction [[[Iron-Dextran Complex results in increased abundance of Iron] which affects lipid catabolic process] which results in increased abundance of Malondialdehyde], in Liver (PMID 33580994)
- [Iron-Dextran Complex results in increased abundance of Iron] which affects lipid catabolic process, in Liver (PMID 32828744, 33580994)
- [[Iron-Dextran Complex results in increased abundance of Iron] which affects lipid catabolic process] which results in increased abundance of Malondialdehyde, in Liver (PMID 32828744, 33580994)
- Iron-Dextran Complex results in increased lipid catabolic process, in Serum (PMID 29122540)
- taxifolin inhibits the reaction [[[Iron-Dextran Complex results in increased abundance of Iron] which affects lipid catabolic process] which results in increased abundance of Malondialdehyde], in Liver (PMID 32828744)
- Iron-Dextran Complex results in increased lipid oxidation, in Spleen (PMID 23525258)
- [Iron-Dextran Complex results in increased lipid oxidation] which results in increased abundance of Malondialdehyde, in Spleen (PMID 23525258)
- [Iron-Dextran Complex results in increased abundance of Iron] which results in increased lymphocyte migration, in Liver (PMID 32828744)
- taxifolin inhibits the reaction [[Iron-Dextran Complex results in increased abundance of Iron] which results in increased lymphocyte migration], in Liver (PMID 32828744)
- Iron-Dextran Complex results in increased membrane lipid catabolic process (PMID 7288501)
- Iron-Dextran Complex results in increased membrane lipid catabolic process, in Plasma (PMID 15086920)
- Selenium promotes the reaction [Iron-Dextran Complex results in increased membrane lipid catabolic process] (PMID 7288501)
- Vitamin E inhibits the reaction [Iron-Dextran Complex results in increased membrane lipid catabolic process] (PMID 7288501)
- Iron-Dextran Complex results in decreased multicellular organismal iron ion homeostasis, in Liver (PMID 23525258)
- Iron-Dextran Complex results in decreased multicellular organismal iron ion homeostasis, in Spleen (PMID 23525258)
- Iron-Dextran Complex results in decreased multicellular organismal iron ion homeostasis, in Serum (PMID 23525258)
- [Iron-Dextran Complex results in increased abundance of Iron] which results in increased necrotic cell death, in Liver (PMID 32828744)
- taxifolin inhibits the reaction [[Iron-Dextran Complex results in increased abundance of Iron] which results in increased necrotic cell death], in Liver (PMID 32828744)
- bergenin inhibits the reaction [Iron-Dextran Complex results in increased negative regulation of catalase activity], in Liver (PMID 36207002)
- Iron-Dextran Complex results in increased negative regulation of catalase activity, in Liver (PMID 36207002)
- bergenin inhibits the reaction [Iron-Dextran Complex results in increased negative regulation of glutathione peroxidase activity], in Liver (PMID 36207002)
- Iron-Dextran Complex results in increased negative regulation of glutathione peroxidase activity, in Liver (PMID 36207002)
- bergenin inhibits the reaction [Iron-Dextran Complex results in increased negative regulation of superoxide dismutase activity], in Liver (PMID 36207002)
- Iron-Dextran Complex results in increased negative regulation of superoxide dismutase activity, in Liver (PMID 36207002)
- Iron-Dextran Complex results in increased negative regulation of systemic arterial blood pressure, in Mesenteric Arteries (PMID 28700905)
- bergenin inhibits the reaction [Iron-Dextran Complex results in increased peroxidase activity], in Liver (PMID 36207002)
- Iron-Dextran Complex results in increased peroxidase activity, in Liver (PMID 36207002)
- Iron-Dextran Complex affects pigmentation, in Skin (PMID 29990562)
- Iron-Dextran Complex affects pigmentation, in Heart (PMID 29990562)
- Iron-Dextran Complex affects pigmentation, in Lung (PMID 29990562)
- Iron-Dextran Complex affects pigmentation, in Liver (PMID 29990562)
- Iron-Dextran Complex affects pigmentation, in Spleen (PMID 29990562)
- Iron-Dextran Complex results in increased positive regulation of blood pressure, in Portal Vein (PMID 23525258)
- Iron-Dextran Complex results in increased positive regulation of blood vessel remodeling, in Mesenteric Arteries (PMID 28700905)
- Iron-Dextran Complex results in increased positive regulation of collagen biosynthetic process, in Mesenteric Arteries (PMID 28700905)
- Iron-Dextran Complex results in increased positive regulation of glutathione biosynthetic process, in Liver (PMID 38432408)
- chrysin inhibits the reaction [Iron-Dextran Complex results in increased positive regulation of lipid catabolic process], in Liver (PMID 38432408)
- Iron-Dextran Complex results in increased positive regulation of lipid catabolic process, in Liver (PMID 38432408)
- Iron-Dextran Complex results in decreased positive regulation of nitric oxide biosynthetic process, in Mesenteric Arteries (PMID 28700905)
- Iron-Dextran Complex results in increased positive regulation of peptidase activity, in Mesenteric Arteries (PMID 28700905)
- bergenin inhibits the reaction [Iron-Dextran Complex results in increased positive regulation of response to oxidative stress], in Liver (PMID 36207002)
- Iron-Dextran Complex results in increased positive regulation of response to oxidative stress, in Liver (PMID 36207002)
- Iron-Dextran Complex results in increased positive regulation of superoxide anion generation, in Mesenteric Arteries (PMID 28700905)
- 1,2-Dihydroxybenzene-3,5-Disulfonic Acid Disodium Salt inhibits the reaction [Iron-Dextran Complex promotes the reaction [Phenylephrine results in increased positive regulation of vasoconstriction]], in Mesenteric Arteries (PMID 28700905)
- acetovanillone inhibits the reaction [Iron-Dextran Complex promotes the reaction [Phenylephrine results in increased positive regulation of vasoconstriction]], in Mesenteric Arteries (PMID 28700905)
- CAT protein inhibits the reaction [Iron-Dextran Complex promotes the reaction [Phenylephrine results in increased positive regulation of vasoconstriction]], in Mesenteric Arteries (PMID 28700905)
- Iron-Dextran Complex promotes the reaction [Phenylephrine results in increased positive regulation of vasoconstriction], in Mesenteric Arteries (PMID 28700905)
- Losartan inhibits the reaction [Iron-Dextran Complex promotes the reaction [Phenylephrine results in increased positive regulation of vasoconstriction]], in Mesenteric Arteries (PMID 28700905)
- Ergothioneine inhibits the reaction [[[Iron-Dextran Complex results in increased abundance of Iron] which affects protein import into nucleus] which affects the import of RELA protein], in Liver (PMID 33580994)
- [Iron-Dextran Complex results in increased abundance of Iron] which affects protein import into nucleus, in Liver (PMID 33580994)
- [[Iron-Dextran Complex results in increased abundance of Iron] which affects protein import into nucleus] which affects the import of RELA protein, in Liver (PMID 33580994)
- Ergothioneine inhibits the reaction [[Iron-Dextran Complex results in increased abundance of Iron] which results in increased protein oxidation], in Liver (PMID 33580994)
- [Iron-Dextran Complex results in increased abundance of Iron] which results in increased protein oxidation, in Liver (PMID 32828744, 33580994)
- taxifolin inhibits the reaction [[Iron-Dextran Complex results in increased abundance of Iron] which results in increased protein oxidation], in Liver (PMID 32828744)
- Iron-Dextran Complex results in increased stress response to metal ion, in Liver (PMID 18243014)
- Mangifera indica extract inhibits the reaction [Iron-Dextran Complex results in increased stress response to metal ion], in Liver (PMID 18243014)
- mangiferin inhibits the reaction [Iron-Dextran Complex results in increased stress response to metal ion], in Liver (PMID 18243014)
- Iron-Dextran Complex results in increased superoxide anion generation, in Pulmonary Artery (PMID 29990562)
- Losartan inhibits the reaction [Iron-Dextran Complex results in increased superoxide anion generation], in Pulmonary Artery (PMID 29990562)
- Ergothioneine inhibits the reaction [[Iron-Dextran Complex results in increased abundance of Iron] which results in decreased superoxide dismutase activity], in Liver (PMID 33580994)
- [Iron-Dextran Complex results in increased abundance of Iron] which results in decreased superoxide dismutase activity, in Liver (PMID 33580994)
- CAT protein affects the reaction [Iron-Dextran Complex affects the reaction [15-Hydroxy-11 alpha,9 alpha-(epoxymethano)prosta-5,13-dienoic Acid results in increased vasoconstriction]], in Pulmonary Artery (PMID 29990562)
- Dimethyl Sulfoxide affects the reaction [Iron-Dextran Complex affects the reaction [15-Hydroxy-11 alpha,9 alpha-(epoxymethano)prosta-5,13-dienoic Acid results in increased vasoconstriction]], in Pulmonary Artery (PMID 29990562)
- Iron-Dextran Complex affects the reaction [15-Hydroxy-11 alpha,9 alpha-(epoxymethano)prosta-5,13-dienoic Acid results in increased vasoconstriction], in Pulmonary Artery (PMID 29990562)
- Iron-Dextran Complex promotes the reaction [AGT protein results in increased vasoconstriction], in Pulmonary Artery (PMID 29990562)
- Losartan affects the reaction [Iron-Dextran Complex affects the reaction [15-Hydroxy-11 alpha,9 alpha-(epoxymethano)prosta-5,13-dienoic Acid results in increased vasoconstriction]], in Pulmonary Artery (PMID 29990562)
- tempol affects the reaction [Iron-Dextran Complex affects the reaction [15-Hydroxy-11 alpha,9 alpha-(epoxymethano)prosta-5,13-dienoic Acid results in increased vasoconstriction]], in Pulmonary Artery (PMID 29990562)
